Organism: Homo sapiens
Source: CollecTRI2
Regulator class: candidate transcription cofactor
Content: signed links from curated resources and from text mining of abstracts (ExTRI2); counts in brackets are statements of an increase or a decrease

Activated targets (8):
- CDK2 (cyclin dependent kinase 2): ExTRI2; PMID 9368058, 17361108
- CDK7 (cyclin dependent kinase 7): ExTRI2 (2 up, 1 down); PMID 15345685, 11113200, 15126328, 9130709, 16737745, 7553872
- EGFR (epidermal growth factor receptor): ExTRI2; PMID 30046229
- EREG (epiregulin): ExTRI2; PMID 12527756
- RAD51 (RAD51 recombinase): ExTRI2; PMID 30477538
- SIX1 (SIX homeobox 1): ExTRI2; PMID 30046229
- SOX2 (SRY-box transcription factor 2): ExTRI2; PMID 30046229
- VIM (vimentin): ExTRI2; PMID 30046229

Repressed targets (4):
- BAX (BCL2 associated X, apoptosis regulator): ExTRI2; PMID 30477538
- CASP3 (caspase 3): ExTRI2; PMID 30477538
- CDKN1A (cyclin dependent kinase inhibitor 1A): ExTRI2; PMID 30477538
- COL11A2 (collagen type XI alpha 2 chain): ExTRI2; PMID 30477538

Targets with no sign in the literature, given a positive sign by the database's default rules (5):
- AKT1 (AKT serine/threonine kinase 1): ExTRI2; PMID 33272245
- DMAP1 (DNA methyltransferase 1 associated protein 1): ExTRI2; PMID 17371848
- ERCC2 (ERCC excision repair 2, TFIIH core complex helicase subunit): ExTRI2; PMID 32245994
- POU2F1 (POU class 2 homeobox 1): ExTRI2; PMID 9368058
- TP53 (tumor protein p53): ExTRI2; PMID 30477538

Regulator: MNAT1 (MNAT1 component of CDK activating kinase)
